Automatic matches of the figure's words to Homo sapiens gene names (unchecked): RASA1, RABEP1, RABGEF1

Caption: Two examples of autophosphorylation in cell biology. (A) In Src family kinase (SFK) signaling pathway, the phosphorylation of a membrane receptor, from R to R∗, is catalyzed by an activated SFK. The activation of the SFK, however, is assisted by its association with phosphorylated receptor and the formation of R∗SFK complex. Dephosphorylation of R∗ is catalyzed by a protein tyrosine phosphatase (PTP). (B) In endocytic pathway, the activation of Rab5 GTPase, from its GDP-bound state GGDT to GTP-bound state GGTP, is catalyzed by activated Rabex-5, a guanine nucleotide exchange factor. The activation of the Rabex-5, however, is assisted by its association with the GGTP via another regulator called Rabaptin-5. The GTP hydrolysis carried out by Rab5 is accelerated by a GTPase accelerating protein (GAP).
Paper: Stochastic Bistability and Bifurcation in a Mesoscopic Signaling System with Autocatalytic Kinase. Lisa M. Bishop, et al. Biophys J. 2010 Jan 6;98(1):1-11. PMC2800974, F1
Pathway figure: Two examples of autophosphorylation in cell biology
